MET-enkephalin
KEGG compound C11684
Also called: Methionine enkephalin

Properties:
  Formula: C27H35N5O7S
  Exact mass: 573.2257
  Mol weight: 573.66
  Sequence: Tyr Gly Gly Phe Met
  Type: Peptide
  Organism: Homo sapiens

Pathways:
  Neuroactive ligand signaling (map04082)

Networks:
  Neuroactive ligand signaling (nt06544)

Classification:
  Compounds with biological roles > Hormones and transmitters > Peptide hormones > Enkephalin
  Bioactive peptides > Neuropeptides > Endogenous opioid peptide

Cross-references:
  CAS: 58569-55-4
  PubChem: 13849
  ChEBI: 6618
  NIKKAJI: J246.108K
